Pathway figure: L-lactate regulates astroglial glutamate uptake and glycolysis through the L-lactate-sensitive receptor (LLR)-cyclic adenosine monophosphate (cAMP)/protein kinase A (PKA) pathway
Paper: Regulation of L-Lactate in Glutamate Excitotoxicity Under Cerebral Ischemia: Pathophysiology and Preventive Strategy. Mao Zhang, et al. Pharmaceuticals (Basel). 2025 Jul;18(7). PMC12300972, F4
Text mining of the figure suggests these Homo sapiens genes: SLC16A1, MCAT, MCPH1, CYLD, KIN, SLC38A1, SLC38A8, SLC38A7, SLC38A3, SLC38A5, GLS, GLS2, GRIN1, GRIN2A, GRIN2B, GRIN2C, GRIN2D, GRIN3A, GRIN3B, SLC1A2, GNAS, GNAL, CAMP

Caption: L-lactate regulates astroglial glutamate uptake and glycolysis through the L-lactate-sensitive receptor (LLR)-cyclic adenosine monophosphate (cAMP)/protein kinase A (PKA) pathway. (A) Astroglial L-lactate is transported into the intercellular space via monocarboxylate transporters (MCTs). L-lactate triggers LLR, which couples Gs-proteins and activates the adenylate cyclase (AC)/cAMP/PKA pathway. This signaling ① promotes glycogen degradation, ② glycolysis, and increased L-lactate production. Importantly, L-lactate regulates ③ glutamate uptake of astrocytes and ④ neuronal glutamate transmission by mediating the glutamine (Gln)-glutamate (Glu) cycle between astrocytes and neurons. (B) In cerebral ischemia, the regulation of L-lactate and its downstream LLR-cAMP/PKA signaling pathway is impeded, which aggravates neuronal glutamate excitotoxicity
